Schematic showing the association between the barrier recovering activity of HYA and GPR40 signaling
A Gut Microbial Metabolite of Linoleic Acid, 10-Hydroxy-cis-12-octadecenoic Acid, Ameliorates Intestinal Epithelial Barrier Impairment Partially via GPR40-MEK-ERK Pathway. Junki Miyamoto, et al. J Biol Chem. 2015 Jan 30;290(5):2902-2918. PMC4317025, F12

Automatic matches of the figure's words to Homo sapiens gene names (unchecked): TNFRSF1B, KDM5D, NFKB1, NR0B1, TNF, FFAR1
